A human disease entry

Genes:
* PIK3C2A (phosphatidylinositol-4-phosphate 3-kinase catalytic subunit type 2 alpha)

Pathways:
* Inositol phosphate metabolism (hsa00562)
* Phosphatidylinositol signaling system (hsa04070)

Networks:
* Regulation of kinetochore-microtubule interactions (nt06515)

Name of this disease: Oculoskeletodental syndrome
KEGG disease H02595
Category: Congenital malformation

Oculoskeletodental syndrome is a novel syndromic disorder involving neurological, visual, skeletal, growth, and occasionally hearing impairments. It has been reported that loss-of-function mutations in PIK3C2A cause this syndrome. PIK3C2A is a class II member of the phosphoinositide 3-kinase family of lipid kinases that catalyzes the phosphorylation of phosphatidylinositol.

Classification:
* Human diseases in ICD-11 classification > 20 Developmental anomalies > Multiple developmental anomalies or syndromes > LD2F  Syndromes with multiple structural anomalies, without predominant body system involvement
* Pathway-based classification of diseases > Cellular process > nt06515  Regulation of kinetochore-microtubule interactions

Cross-references:
* ICD-11: LD2F.1Y
* OMIM: 618440

References:
* Tiosano D et al. Mutations in PIK3C2A cause syndromic short stature, skeletal abnormalities, and cataracts associated with ciliary dysfunction. PLoS Genet 15:e1008088 (2019) doi:10.1371/journal.pgen.1008088
